Organism: Bos taurus
Type: enzyme
General function: Involved in electron carrier activity

## Associated metabolites
Heme

Protein: CYP1A1 (gene CYP1A1, UniProt Q8MJ85, BMDBP01514)